cerulenin biosynthetic gene cluster (FunBGCs FBGC00747)

Organism: Sarocladium attenuatum MST-FP2084

Genes, in cluster order
- cerI (WVX52166.1; 1702 aa, -): fatty acid synthase subunit alpha CerI
- cerH (WVX52169.1; 423 aa, +): transcription factor CerH
- cerG (WVX52167.1; 578 aa, -): major facilitator superfamily transporter CerG
- cerF (WVX52168.1; 592 aa, +): FAD-linked oxidoreductase CerF
- cerE (WVX52170.1; 353 aa, -): medium-chain dehydrogenase/reductase CerE
- cerP1 (WVX52164.1; 555 aa, +): cytochrome P450 monooxygenase CerP1
- cerJ (WVX52164.1; 212 aa, -): cytochrome b5-like reductase CerJ
- cerP2 (WVX52164.1; 557 aa, +): cytochrome P450 monooxygenase CerP2
- cerD (WVX52164.1; 721 aa, +): amidotransferase CerD
- cerC (WVX52171.1; 328 aa, -): medium-chain dehydrogenase/reductase CerC
- cerB (WVX52172.1; 276 aa, -): thioesterase CerB
- cerA (WVX52165.1; 2381 aa, +): polyketide synthase CerA

References: PMID 39363718